EC 1.14.14.64: beta-amyrin 6beta-monooxygenase

Other names: CYP716E26
Class: Oxidoreductases (EC 1.-.-.-) > Acting on paired donors, with incorporation or reduction of molecular oxygen. The oxygen incorporated need not be derived from O2 (EC 1.14.-.-) > With reduced flavin or flavoprotein as one donor, and incorporation of one atom of oxygen (EC 1.14.14.-)
Reaction catalysed:
- beta-amyrin + reduced [NADPH--hemoprotein reductase] + O2 = daturadiol + oxidized [NADPH--hemoprotein reductase] + H2O + H(+)
Rhea reactions: beta-amyrin + reduced [NADPH--hemoprotein reductase] + O2 = daturadiol + oxidized [NADPH--hemoprotein reductase] + H2O + H(+) (RHEA:55452)
Comments:
- A cytochrome P450 (heme-thiolate) protein isolated from the plant Solanum lycopersicum (tomato).
Cofactors recorded on its proteins: heme (1)

Swiss-Prot proteins (1 in 1 organisms):
- Solanum lycopersicum (Tomato) (Lycopersicon esculentum): CYP716E26 (A0A3Q7HS74)
